SEED subsystem: Acetyl-CoA fermentation to Butyrate

===== Variant Codes:=======

A - Complete path from Acetyl-CoA to Butyrate;

B - Pathway from Acetyl-CoA to Butyryl-CoA present;

X - part of the pathway from Acetoacetyl-CoA to Crotonoyl-CoA is missing

-1 -No Acetyl-CoA fermentation can be asserted

Literature:
Characterization and transcription of the genes involved in butyrate production in Butyrivibrio fibrisolvens type I and II strains. Asanuma N Current microbiology 2005 Aug, PMID 15991056
Cloning, sequencing, and molecular analysis of the sol operon of Clostridium acetobutylicum, a chromosomal locus involved in solventogenesis. Fischer RJ Journal of bacteriology 1993 Nov, PMID 8226639